MNXR185182: reaction in the MetaNetX namespace

Reaction: geranylgeranyl-chlorophyll a + 3 H(+) + 3 NADPH = chlorophyll a + 3 NADP(+)
Mass and charge balanced.
Compounds:
- geranylgeranyl-chlorophyll a (MNXM1107451; chebi:64668), C55H66MgN4O5, charge 0, SMILES C=CC1=C2C=C3C(C)=C(CC)C4=[N+]3[Mg-2]35N2C(=C1C)C=C1[C@@H](C)[C@H](CCC(=O)OC/C=C(\C)CC/C=C(\C)CC/C=C(\C)CCC=C(C)C)C(=[N+]13)C1=C2C(=C(C)C(=C4)N25)C(=O)[C@@H]1C(=O)OC
- H(+) (MNXM1; mnx:PROTON), H, charge 1, SMILES [H+]
- NADPH (MNXM738702; chebi:57783), C21H26N7O17P3, charge -4, SMILES NC(=O)C1=CN([C@@H]2O[C@H](COP(=O)([O-])OP(=O)([O-])OC[C@H]3O[C@@H](N4C=NC5=C4N=CN=C5N)[C@H](OP(=O)([O-])[O-])[C@@H]3O)[C@@H](O)[C@H]2O)C=CC1
- chlorophyll a (MNXM1108239; chebi:18230), C55H72MgN4O5, charge 0, SMILES C=CC1=C2C=C3C(C)=C(CC)C4=[N+]3[Mg-2]35N2C(=C1C)C=C1[C@@H](C)[C@H](CCC(=O)OC/C=C(\C)CCC[C@H](C)CCC[C@H](C)CCCC(C)C)C(=[N+]13)C1=C2C(=C(C)C(=C4)N25)C(=O)[C@@H]1C(=O)OC
- NADP(+) (MNXM5; chebi:58349), C21H25N7O17P3, charge -3, SMILES NC(=O)C1=CC=C[N+]([C@@H]2O[C@H](COP(=O)([O-])OP(=O)([O-])OC[C@H]3O[C@@H](N4C=NC5=C4N=CN=C5N)[C@H](OP(=O)([O-])[O-])[C@@H]3O)[C@@H](O)[C@H]2O)=C1

The same reaction in each source database:
- ModelSEED rxn43484: 3 NADP + Chlorophyll a = 3 NADPH + 3 H+ + GG-chl a
